Biosynthesis of olivetolic acid, sphaerophorolcarboxylic acid, 2,4-Dihydroxy-6-(1E)-1-penten-1-ylbenzoic acid, 2-(1E)-1-Hepten-1-yl-4,6-dihydroxybenzoic acid  in Metarhizium robertsii ARSEF23

Organism: Metarhizium robertsii ARSEF23 (NCBI taxon 655844)
Biosynthetic class: PKS, Type I (ketide length 6)
Locus: ADNJ02000003.1, positions 5192433-5216330. Evidence linking the locus to the compound: Heterologous expression [doi:10.1021/acssynbio.1c00309]
Annotation: completeness complete, quality high, entry pending.

Compounds
- olivetolic acid: also called olivetolcarboxylic acid, allazetolcarboxylic acid, 2,4-Dihydroxy-6-pentylbenzoic acid; C12H16O4; class Alkylresorcinol/phloroglucinol polyketide; SMILES O=C(O)C=1C(O)=CC(O)=CC1CCCCC; structure evidence: NMR [doi:10.1021/acssynbio.1c00309]
- sphaerophorolcarboxylic acid: also called 2-Heptyl-4,6-dihydroxybenzoic acid; C14H20O4; class Alkylresorcinol/phloroglucinol polyketide; SMILES O=C(O)C=1C(O)=CC(O)=CC1CCCCCCC; bioactivity: antibacterial at 100.0 micromolar; structure evidence: NMR [doi:10.1021/acssynbio.1c00309]
- 2,4-Dihydroxy-6-(1E)-1-penten-1-ylbenzoic acid: C12H14O4; class Alkylresorcinol/phloroglucinol polyketide; SMILES O=C(O)C=1C(O)=CC(O)=CC1C=CCCC; structure evidence: NMR [doi:10.1021/acssynbio.1c00309]
- 2-(1E)-1-Hepten-1-yl-4,6-dihydroxybenzoic acid : C14H18O4; class Alkylresorcinol/phloroglucinol polyketide; SMILES O=C(O)C=1C(O)=CC(O)=CC1C=CCCCCC; structure evidence: NMR [doi:10.1021/acssynbio.1c00309]

Genes, in cluster order
- MAA_08549 (EFY96057.2; 1706 aa, - strand): 3-oxoacyl synthase. predicted role: biosynthetic; domain order SAT - PKS_KS(Iterative-KS) - PKS_AT - PT - PP-binding
- MAA_08550 (EFY96058.1; 404 aa, - strand): Monooxygenase, FAD-binding protein. predicted role: biosynthetic, additional; domains DAO
- MAA_08551 (EFY96059.1; 428 aa, - strand): hypothetical protein
- MAA_08552 (EFY96060.1; 407 aa, + strand): Zn(2)-C6 fungal-type DNA-binding domain protein
- MAA_08553 (EFY96061.1; 375 aa, - strand): Acyl carrier protein-like protein. predicted role: biosynthetic, additional; domain order PP-binding - Thioesterase
- MAA_08554 (EFY96062.1; 2515 aa, + strand): Acyl carrier protein-like protein. predicted role: biosynthetic; domain order PKS_KS(Iterative-KS) - PKS_AT - PKS_DH - PKS_ER - PKS_KR - PKS_PP

References: doi:10.1021/acssynbio.1c00309, doi:10.1007/s11418-022-01672-9